Pathway figure: Multi-Level Kinetic Model Explaining Diverse Roles of Isozymes in Prokaryotes
Paper: Multi-Level Kinetic Model Explaining Diverse Roles of Isozymes in Prokaryotes. Jiri Jablonsky, et al. PLoS One. 2014;9(8):e105292. PMC4138046, F1
Automatic matches of the figure's words to Homo sapiens gene names (unchecked): AGT, GCA, HPR, TKT, GPI

Caption: The model includes the Calvin-Benson cycle, glycogen synthesis, photorespiratory pathways, glycolysis, and sink reactions (representing the adjacent pathway and calculation of biomass production). Three reactions catalyzed by isozymes include phosphoglycerate mutases (green), glyceraldehyde-3-phosphate dehydrogenases (blue), and phosphoglycolate phosphatase (red). Reversibility of a particular reaction is indicated by two small arrows. For further details, see . Purple color shows involved enzymes: RuBisCO-ribulose-1,5-bisphosphate carboxylase oxygenase, PGK-phosphoglycerate kinase, GAP-glyceraldehyde 3-phosphate dehydrogenase, TPI-triose phosphate isomerase, ALDO-aldolase, FBPase-fructose-1,6-bisphosphatase, PFK-phosphofructokinase, TKT-transketolase, SBPase-sedoheptulose-1,7-bisphosphatase, RPI-phosphopentose isomerase, PPE-phosphopentose epimerase, PRK-phosphoribulokinase, GPI-glucose-6-phosphat isomerase, PGPase-phosphoglycolate phosphatase, GOX-glycolate oxidase, SGAT-serine-glyoxylate transaminase, HPR-hydroxypyruvate reductase, GLYK-glycerate kinase, AGT-alanine-glyoxylate transaminase, TSS-tartronate semialdehyde synthase, TSA-tartronate semialdehyde reductase, SHMT-serine hydroxymethyltransferase, GLOX-glyoxylate oxidase, PSAT*-phosphoserine transaminase (3-phosphoglycerate dehydrogenase is, for simplicity, not implemented).
